Candidate Homo sapiens genes, from OCR of the figure and alias matching: TRBV20OR9-2, TRA, TRB, TRD, TRG, HLA-C, CD4, CD8A, CD8B, FLNB, USO1, NXF1, SEC14L2, TAP1, TAP2, ABCB9, APC, PROC, PSMA1, PSMA2, PSMA3, PSMA4, PSMA5, PSMA6, PSMA7, PSMA8, PSMB1, PSMB10, PSMB2, PSMB3, PSMB4, PSMB5, PSMB6, PSMB7, PSMB8, PSMB9, PSMC1, PSMC2, PSMC3, PSMC4, PSMC5, PSMC6, PSMD1, PSMD10, PSMD11, PSMD12, PSMD13, PSMD14, PSMD2, PSMD3, PSMD4, PSMD5, PSMD6, PSMD7, PSMD8, PSMD9, PSME1, PSME2, PSME3, PSMF1, SEM1, USP5

Caption: Conventional vaccine mechanism and DNA vaccine mechanism. Conventional vaccines (on the left) including peptide, subunit, live and attenuated viruses and toxins require endocytosis and intracellular processing of the pathogen. Because the pathogen is exogenous to the presenting cell, it is processed through the MHC II pathway, which preferentially engages CD4+ cells. DNA vaccine (on the right) can be endocytosed or can be engineered to passively cross the phospholipid membrane. The nucleic acid then locates to the nucleus and transcription and translation occur as if the DNA were native, which leads to presentation of the peptide through the MHC I pathway, preferentially activating CD8+ cells, additionally, the same peptide is exocytosed and then taken up by nearby cells, which then present the peptide via the MHC II pathway. Adapted from “COVID-19 DNA-Based Vaccine”, by BioRender.com (2023). Retrieved from https://app.biorender.com/biorender-templates accessed on 10 December 2023
Paper: DNA Vaccines: Their Formulations, Engineering and Delivery. Michael Kozak, et al. Vaccines (Basel). 2024 Jan;12(1). PMC10820593, F2
Pathway figure: Conventional vaccine mechanism and DNA vaccine mechanism
